1-Methyl-3-isobutylxanthine (part 15 of 34)
Homo sapiens, Comparative Toxicogenomics Database, MeSH D015056

- avobenzone promotes the reaction [[Dexamethasone co-treated with 1-Methyl-3-isobutylxanthine co-treated with INS protein] results in decreased secretion of TNFRSF11B protein] (PMID 31016361)
- avobenzone promotes the reaction [[Dexamethasone co-treated with 1-Methyl-3-isobutylxanthine co-treated with INS protein] results in increased expression of PPARG mRNA] (PMID 31016361)
- Bismuth affects the susceptibility to [INS protein co-treated with Dexamethasone co-treated with Indomethacin co-treated with 1-Methyl-3-isobutylxanthine] (PMID 34560244)
- [Bismuth affects the susceptibility to [INS protein co-treated with Dexamethasone co-treated with Indomethacin co-treated with 1-Methyl-3-isobutylxanthine]] which results in decreased expression of PPARG mRNA (PMID 34560244)
- bisphenol AF inhibits the reaction [[INS protein co-treated with 1-Methyl-3-isobutylxanthine co-treated with Dexamethasone co-treated with Rosiglitazone] results in decreased expression of IRF1 mRNA] (PMID 31596606)
- bisphenol AF inhibits the reaction [[INS protein co-treated with 1-Methyl-3-isobutylxanthine co-treated with Dexamethasone co-treated with Rosiglitazone] results in decreased expression of ISG15 mRNA] (PMID 31596606)
- bisphenol AF inhibits the reaction [[INS protein co-treated with 1-Methyl-3-isobutylxanthine co-treated with Dexamethasone co-treated with Rosiglitazone] results in decreased expression of STAT1 mRNA] (PMID 31596606)
- bisphenol AF inhibits the reaction [[INS protein co-treated with 1-Methyl-3-isobutylxanthine co-treated with Dexamethasone co-treated with Rosiglitazone] results in decreased expression of STAT1 protein] (PMID 31596606)
- bisphenol AF inhibits the reaction [[INS protein co-treated with 1-Methyl-3-isobutylxanthine co-treated with Dexamethasone co-treated with Rosiglitazone] results in decreased expression of TNF mRNA] (PMID 31596606)
- bisphenol AF inhibits the reaction [[INS protein co-treated with 1-Methyl-3-isobutylxanthine co-treated with Dexamethasone co-treated with Rosiglitazone] results in increased expression of LEP mRNA] (PMID 31596606)
- bisphenol A promotes the reaction [[Dexamethasone co-treated with 1-Methyl-3-isobutylxanthine co-treated with INS protein] results in decreased secretion of TNFRSF11B protein] (PMID 31016361)
- [bisphenol F co-treated with Dexamethasone co-treated with 1-Methyl-3-isobutylxanthine co-treated with INS protein] results in increased expression of LPL mRNA (PMID 33865937)
- [bisphenol F co-treated with Dexamethasone co-treated with 1-Methyl-3-isobutylxanthine co-treated with INS protein] results in increased expression of LPL protein (PMID 33865937)
- [bisphenol F co-treated with Dexamethasone co-treated with 1-Methyl-3-isobutylxanthine co-treated with INS protein] results in increased expression of PPARG mRNA (PMID 33865937)
- [bisphenol F co-treated with Dexamethasone co-treated with 1-Methyl-3-isobutylxanthine co-treated with INS protein] results in increased expression of PPARG protein (PMID 33865937)
- [bisphenol S co-treated with Dexamethasone co-treated with 1-Methyl-3-isobutylxanthine co-treated with INS protein] affects the expression of PPARG protein (PMID 33865937)
- [bisphenol S co-treated with Dexamethasone co-treated with 1-Methyl-3-isobutylxanthine co-treated with INS protein] results in decreased expression of LPL protein (PMID 33865937)
- [bisphenol S co-treated with Dexamethasone co-treated with 1-Methyl-3-isobutylxanthine co-treated with INS protein] results in increased expression of LPL mRNA (PMID 33865937)
- [bisphenol S co-treated with Dexamethasone co-treated with 1-Methyl-3-isobutylxanthine co-treated with INS protein] results in increased expression of PPARG mRNA (PMID 33865937)
- butylbenzyl phthalate promotes the reaction [[Dexamethasone co-treated with 1-Methyl-3-isobutylxanthine co-treated with INS protein] results in decreased secretion of TNFRSF11B protein] (PMID 31016361)
- butylparaben promotes the reaction [[Dexamethasone co-treated with 1-Methyl-3-isobutylxanthine co-treated with INS protein] results in decreased secretion of TNFRSF11B protein] (PMID 31016361)
- [Dexamethasone co-treated with 1-Methyl-3-isobutylxanthine co-treated with INS protein] results in decreased expression of TNFRSF11B mRNA (PMID 31016361)
- [Dexamethasone co-treated with 1-Methyl-3-isobutylxanthine co-treated with INS protein] results in decreased secretion of TNFRSF11B protein (PMID 31016361)
- [Dexamethasone co-treated with 1-Methyl-3-isobutylxanthine co-treated with INS protein] results in increased expression of PPARG mRNA (PMID 31016361, 34864131)
- [Dichlorodiphenyl Dichloroethylene co-treated with [1-Methyl-3-isobutylxanthine co-treated with Dexamethasone co-treated with INS protein]] results in increased expression of PPARG mRNA (PMID 26200599)
- Dichlorodiphenyl Dichloroethylene promotes the reaction [[1-Methyl-3-isobutylxanthine co-treated with Dexamethasone co-treated with INS protein] results in increased expression of LEP mRNA] (PMID 26200599)
- Dichlorodiphenyl Dichloroethylene promotes the reaction [[1-Methyl-3-isobutylxanthine co-treated with Dexamethasone co-treated with INS protein] results in increased expression of SLC2A4 mRNA] (PMID 26200599)
- Dichlorodiphenyl Dichloroethylene promotes the reaction [[1-Methyl-3-isobutylxanthine co-treated with Dexamethasone co-treated with INS protein] results in increased expression of SREBF1 mRNA] (PMID 26200599)
- Diethylhexyl Phthalate promotes the reaction [[Dexamethasone co-treated with 1-Methyl-3-isobutylxanthine co-treated with INS protein] results in decreased secretion of TNFRSF11B protein] (PMID 31016361)
- Diethylhexyl Phthalate promotes the reaction [[Dexamethasone co-treated with 1-Methyl-3-isobutylxanthine co-treated with INS protein] results in increased expression of PPARG mRNA] (PMID 34864131)
- [INS protein co-treated with 1-Methyl-3-isobutylxanthine co-treated with Dexamethasone co-treated with Rosiglitazone co-treated with bisphenol AF] results in increased expression of PPARGC1A mRNA (PMID 31596606)
- [INS protein co-treated with 1-Methyl-3-isobutylxanthine co-treated with Dexamethasone co-treated with Rosiglitazone co-treated with bisphenol AF] results in increased expression of PPARG mRNA (PMID 31596606)
- [INS protein co-treated with 1-Methyl-3-isobutylxanthine co-treated with Dexamethasone co-treated with Rosiglitazone co-treated with bisphenol AF] results in increased expression of SLC2A4 mRNA (PMID 31596606)
- [INS protein co-treated with 1-Methyl-3-isobutylxanthine co-treated with Dexamethasone co-treated with Rosiglitazone co-treated with bisphenol AF] results in increased expression of STAT1 mRNA (PMID 31596606)
- [INS protein co-treated with 1-Methyl-3-isobutylxanthine co-treated with Dexamethasone co-treated with Rosiglitazone co-treated with bisphenol AF] results in increased expression of UCP1 mRNA (PMID 31596606)
- [INS protein co-treated with 1-Methyl-3-isobutylxanthine co-treated with Dexamethasone co-treated with Rosiglitazone] results in decreased expression of IRF1 mRNA (PMID 31596606)
- [INS protein co-treated with 1-Methyl-3-isobutylxanthine co-treated with Dexamethasone co-treated with Rosiglitazone] results in decreased expression of ISG15 mRNA (PMID 31596606)
- [INS protein co-treated with 1-Methyl-3-isobutylxanthine co-treated with Dexamethasone co-treated with Rosiglitazone] results in decreased expression of STAT1 mRNA (PMID 31596606)
- [INS protein co-treated with 1-Methyl-3-isobutylxanthine co-treated with Dexamethasone co-treated with Rosiglitazone] results in decreased expression of STAT1 protein (PMID 31596606)
- [INS protein co-treated with 1-Methyl-3-isobutylxanthine co-treated with Dexamethasone co-treated with Rosiglitazone] results in decreased expression of TNF mRNA (PMID 31596606)
- [INS protein co-treated with 1-Methyl-3-isobutylxanthine co-treated with Dexamethasone co-treated with Rosiglitazone] results in increased expression of LEP mRNA (PMID 31596606)
- [INS protein co-treated with 1-Methyl-3-isobutylxanthine co-treated with Dexamethasone co-treated with Rosiglitazone] results in increased expression of PPARGC1A mRNA (PMID 31596606)
- [INS protein co-treated with 1-Methyl-3-isobutylxanthine co-treated with Dexamethasone co-treated with Rosiglitazone] results in increased expression of PPARG mRNA (PMID 31596606)
- [INS protein co-treated with 1-Methyl-3-isobutylxanthine co-treated with Dexamethasone co-treated with Rosiglitazone] results in increased expression of PPARG protein (PMID 31596606)
- [INS protein co-treated with 1-Methyl-3-isobutylxanthine co-treated with Dexamethasone co-treated with Rosiglitazone] results in increased expression of SLC2A4 mRNA (PMID 31596606)
- [INS protein co-treated with 1-Methyl-3-isobutylxanthine co-treated with Dexamethasone co-treated with Rosiglitazone] results in increased expression of STAT1 protein (PMID 31596606)
- [INS protein co-treated with 1-Methyl-3-isobutylxanthine co-treated with Dexamethasone co-treated with Rosiglitazone] results in increased expression of UCP1 mRNA (PMID 31596606)
- [INS protein co-treated with Dexamethasone co-treated with 1-Methyl-3-isobutylxanthine co-treated with Indomethacin co-treated with bisphenol A] affects the expression of LMAN2 mRNA (PMID 28628672)
- [INS protein co-treated with Dexamethasone co-treated with 1-Methyl-3-isobutylxanthine co-treated with Indomethacin co-treated with bisphenol A] affects the expression of ZBTB16 mRNA (PMID 28628672)
- [INS protein co-treated with Dexamethasone co-treated with 1-Methyl-3-isobutylxanthine co-treated with Indomethacin co-treated with bisphenol A] affects the expression of ZMYM6 mRNA (PMID 28628672)
- [INS protein co-treated with Dexamethasone co-treated with 1-Methyl-3-isobutylxanthine co-treated with Indomethacin co-treated with bisphenol A] results in decreased expression of INVS mRNA (PMID 28628672)
- [INS protein co-treated with Dexamethasone co-treated with 1-Methyl-3-isobutylxanthine co-treated with Indomethacin co-treated with bisphenol A] results in decreased expression of ITGA3 mRNA (PMID 28628672)
- [INS protein co-treated with Dexamethasone co-treated with 1-Methyl-3-isobutylxanthine co-treated with Indomethacin co-treated with bisphenol A] results in decreased expression of ITGA5 mRNA (PMID 28628672)
- [INS protein co-treated with Dexamethasone co-treated with 1-Methyl-3-isobutylxanthine co-treated with Indomethacin co-treated with bisphenol A] results in decreased expression of ITPRIP mRNA (PMID 28628672)
- [INS protein co-treated with Dexamethasone co-treated with 1-Methyl-3-isobutylxanthine co-treated with Indomethacin co-treated with bisphenol A] results in decreased expression of JMJD7-PLA2G4B mRNA (PMID 28628672)
- [INS protein co-treated with Dexamethasone co-treated with 1-Methyl-3-isobutylxanthine co-treated with Indomethacin co-treated with bisphenol A] results in decreased expression of JUP mRNA (PMID 28628672)
- [INS protein co-treated with Dexamethasone co-treated with 1-Methyl-3-isobutylxanthine co-treated with Indomethacin co-treated with bisphenol A] results in decreased expression of KIF2C mRNA (PMID 28628672)
- [INS protein co-treated with Dexamethasone co-treated with 1-Methyl-3-isobutylxanthine co-treated with Indomethacin co-treated with bisphenol A] results in decreased expression of KIF4A mRNA (PMID 28628672)
- [INS protein co-treated with Dexamethasone co-treated with 1-Methyl-3-isobutylxanthine co-treated with Indomethacin co-treated with bisphenol A] results in decreased expression of KITLG mRNA (PMID 28628672)
- [INS protein co-treated with Dexamethasone co-treated with 1-Methyl-3-isobutylxanthine co-treated with Indomethacin co-treated with bisphenol A] results in decreased expression of KLC2 mRNA (PMID 28628672)
- [INS protein co-treated with Dexamethasone co-treated with 1-Methyl-3-isobutylxanthine co-treated with Indomethacin co-treated with bisphenol A] results in decreased expression of KMO mRNA (PMID 28628672)
- [INS protein co-treated with Dexamethasone co-treated with 1-Methyl-3-isobutylxanthine co-treated with Indomethacin co-treated with bisphenol A] results in decreased expression of KNL1 mRNA (PMID 28628672)
- [INS protein co-treated with Dexamethasone co-treated with 1-Methyl-3-isobutylxanthine co-treated with Indomethacin co-treated with bisphenol A] results in decreased expression of KRT18 mRNA (PMID 28628672)
- [INS protein co-treated with Dexamethasone co-treated with 1-Methyl-3-isobutylxanthine co-treated with Indomethacin co-treated with bisphenol A] results in decreased expression of KRT18P65 mRNA (PMID 28628672)
- [INS protein co-treated with Dexamethasone co-treated with 1-Methyl-3-isobutylxanthine co-treated with Indomethacin co-treated with bisphenol A] results in decreased expression of KRT31 mRNA (PMID 28628672)
- [INS protein co-treated with Dexamethasone co-treated with 1-Methyl-3-isobutylxanthine co-treated with Indomethacin co-treated with bisphenol A] results in decreased expression of KRT34 mRNA (PMID 28628672)
- [INS protein co-treated with Dexamethasone co-treated with 1-Methyl-3-isobutylxanthine co-treated with Indomethacin co-treated with bisphenol A] results in decreased expression of LAMA1 mRNA (PMID 28628672)
- [INS protein co-treated with Dexamethasone co-treated with 1-Methyl-3-isobutylxanthine co-treated with Indomethacin co-treated with bisphenol A] results in decreased expression of LGALS7 mRNA (PMID 28628672)
- [INS protein co-treated with Dexamethasone co-treated with 1-Methyl-3-isobutylxanthine co-treated with Indomethacin co-treated with bisphenol A] results in decreased expression of LIAS mRNA (PMID 28628672)
- [INS protein co-treated with Dexamethasone co-treated with 1-Methyl-3-isobutylxanthine co-treated with Indomethacin co-treated with bisphenol A] results in decreased expression of LIG1 mRNA (PMID 28628672)
- [INS protein co-treated with Dexamethasone co-treated with 1-Methyl-3-isobutylxanthine co-treated with Indomethacin co-treated with bisphenol A] results in decreased expression of LIMS1 mRNA (PMID 28628672)
- [INS protein co-treated with Dexamethasone co-treated with 1-Methyl-3-isobutylxanthine co-treated with Indomethacin co-treated with bisphenol A] results in decreased expression of LINC00174 mRNA (PMID 28628672)
- [INS protein co-treated with Dexamethasone co-treated with 1-Methyl-3-isobutylxanthine co-treated with Indomethacin co-treated with bisphenol A] results in decreased expression of LINC00597 mRNA (PMID 28628672)
- [INS protein co-treated with Dexamethasone co-treated with 1-Methyl-3-isobutylxanthine co-treated with Indomethacin co-treated with bisphenol A] results in decreased expression of LINC00965 mRNA (PMID 28628672)
- [INS protein co-treated with Dexamethasone co-treated with 1-Methyl-3-isobutylxanthine co-treated with Indomethacin co-treated with bisphenol A] results in decreased expression of LINC01000 mRNA (PMID 28628672)
- [INS protein co-treated with Dexamethasone co-treated with 1-Methyl-3-isobutylxanthine co-treated with Indomethacin co-treated with bisphenol A] results in decreased expression of LMBR1L mRNA (PMID 28628672)
- [INS protein co-treated with Dexamethasone co-treated with 1-Methyl-3-isobutylxanthine co-treated with Indomethacin co-treated with bisphenol A] results in decreased expression of LMNA mRNA (PMID 28628672)
- [INS protein co-treated with Dexamethasone co-treated with 1-Methyl-3-isobutylxanthine co-treated with Indomethacin co-treated with bisphenol A] results in decreased expression of LMNB2 mRNA (PMID 28628672)
- [INS protein co-treated with Dexamethasone co-treated with 1-Methyl-3-isobutylxanthine co-treated with Indomethacin co-treated with bisphenol A] results in decreased expression of LRATD1 mRNA (PMID 28628672)
- [INS protein co-treated with Dexamethasone co-treated with 1-Methyl-3-isobutylxanthine co-treated with Indomethacin co-treated with bisphenol A] results in decreased expression of LRP1 mRNA (PMID 28628672)
- [INS protein co-treated with Dexamethasone co-treated with 1-Methyl-3-isobutylxanthine co-treated with Indomethacin co-treated with bisphenol A] results in decreased expression of LRP8 mRNA (PMID 28628672)
- [INS protein co-treated with Dexamethasone co-treated with 1-Methyl-3-isobutylxanthine co-treated with Indomethacin co-treated with bisphenol A] results in decreased expression of LRRC37A2 mRNA (PMID 28628672)
- [INS protein co-treated with Dexamethasone co-treated with 1-Methyl-3-isobutylxanthine co-treated with Indomethacin co-treated with bisphenol A] results in decreased expression of LTBP1 mRNA (PMID 28628672)
- [INS protein co-treated with Dexamethasone co-treated with 1-Methyl-3-isobutylxanthine co-treated with Indomethacin co-treated with bisphenol A] results in decreased expression of LY6K mRNA (PMID 28628672)
- [INS protein co-treated with Dexamethasone co-treated with 1-Methyl-3-isobutylxanthine co-treated with Indomethacin co-treated with bisphenol A] results in decreased expression of MACF1 mRNA (PMID 28628672)
- [INS protein co-treated with Dexamethasone co-treated with 1-Methyl-3-isobutylxanthine co-treated with Indomethacin co-treated with bisphenol A] results in decreased expression of MACROH2A1 mRNA (PMID 28628672)
- [INS protein co-treated with Dexamethasone co-treated with 1-Methyl-3-isobutylxanthine co-treated with Indomethacin co-treated with bisphenol A] results in decreased expression of MAFF mRNA (PMID 28628672)
- [INS protein co-treated with Dexamethasone co-treated with 1-Methyl-3-isobutylxanthine co-treated with Indomethacin co-treated with bisphenol A] results in decreased expression of MAP2K3 mRNA (PMID 28628672)
- [INS protein co-treated with Dexamethasone co-treated with 1-Methyl-3-isobutylxanthine co-treated with Indomethacin co-treated with bisphenol A] results in decreased expression of MAP3K14 mRNA (PMID 28628672)
- [INS protein co-treated with Dexamethasone co-treated with 1-Methyl-3-isobutylxanthine co-treated with Indomethacin co-treated with bisphenol A] results in decreased expression of MAP3K6 mRNA (PMID 28628672)
- [INS protein co-treated with Dexamethasone co-treated with 1-Methyl-3-isobutylxanthine co-treated with Indomethacin co-treated with bisphenol A] results in decreased expression of MARCHF4 mRNA (PMID 28628672)
- [INS protein co-treated with Dexamethasone co-treated with 1-Methyl-3-isobutylxanthine co-treated with Indomethacin co-treated with bisphenol A] results in decreased expression of MASTL mRNA (PMID 28628672)
- [INS protein co-treated with Dexamethasone co-treated with 1-Methyl-3-isobutylxanthine co-treated with Indomethacin co-treated with bisphenol A] results in decreased expression of MCFD2 mRNA (PMID 28628672)
- [INS protein co-treated with Dexamethasone co-treated with 1-Methyl-3-isobutylxanthine co-treated with Indomethacin co-treated with bisphenol A] results in decreased expression of MCTP1 mRNA (PMID 28628672)
- [INS protein co-treated with Dexamethasone co-treated with 1-Methyl-3-isobutylxanthine co-treated with Indomethacin co-treated with bisphenol A] results in decreased expression of ME1 mRNA (PMID 28628672)
- [INS protein co-treated with Dexamethasone co-treated with 1-Methyl-3-isobutylxanthine co-treated with Indomethacin co-treated with bisphenol A] results in decreased expression of MECR mRNA (PMID 28628672)
- [INS protein co-treated with Dexamethasone co-treated with 1-Methyl-3-isobutylxanthine co-treated with Indomethacin co-treated with bisphenol A] results in decreased expression of METTL21A mRNA (PMID 28628672)
- [INS protein co-treated with Dexamethasone co-treated with 1-Methyl-3-isobutylxanthine co-treated with Indomethacin co-treated with bisphenol A] results in decreased expression of MFF mRNA (PMID 28628672)
- [INS protein co-treated with Dexamethasone co-treated with 1-Methyl-3-isobutylxanthine co-treated with Indomethacin co-treated with bisphenol A] results in decreased expression of MIA2 mRNA (PMID 28628672)
- [INS protein co-treated with Dexamethasone co-treated with 1-Methyl-3-isobutylxanthine co-treated with Indomethacin co-treated with bisphenol A] results in decreased expression of MICAL1 mRNA (PMID 28628672)
- [INS protein co-treated with Dexamethasone co-treated with 1-Methyl-3-isobutylxanthine co-treated with Indomethacin co-treated with bisphenol A] results in decreased expression of MICU3 mRNA (PMID 28628672)
- [INS protein co-treated with Dexamethasone co-treated with 1-Methyl-3-isobutylxanthine co-treated with Indomethacin co-treated with bisphenol A] results in decreased expression of MLKL mRNA (PMID 28628672)
- [INS protein co-treated with Dexamethasone co-treated with 1-Methyl-3-isobutylxanthine co-treated with Indomethacin co-treated with bisphenol A] results in decreased expression of MLLT10 mRNA (PMID 28628672)
- [INS protein co-treated with Dexamethasone co-treated with 1-Methyl-3-isobutylxanthine co-treated with Indomethacin co-treated with bisphenol A] results in decreased expression of MLXIPL mRNA (PMID 28628672)
- [INS protein co-treated with Dexamethasone co-treated with 1-Methyl-3-isobutylxanthine co-treated with Indomethacin co-treated with bisphenol A] results in decreased expression of MMP11 mRNA (PMID 28628672)
- [INS protein co-treated with Dexamethasone co-treated with 1-Methyl-3-isobutylxanthine co-treated with Indomethacin co-treated with bisphenol A] results in decreased expression of MOK mRNA (PMID 28628672)
- [INS protein co-treated with Dexamethasone co-treated with 1-Methyl-3-isobutylxanthine co-treated with Indomethacin co-treated with bisphenol A] results in decreased expression of MOSMO mRNA (PMID 28628672)
- [INS protein co-treated with Dexamethasone co-treated with 1-Methyl-3-isobutylxanthine co-treated with Indomethacin co-treated with bisphenol A] results in decreased expression of MRPL27 mRNA (PMID 28628672)
- [INS protein co-treated with Dexamethasone co-treated with 1-Methyl-3-isobutylxanthine co-treated with Indomethacin co-treated with bisphenol A] results in decreased expression of MRPL52 mRNA (PMID 28628672)
- [INS protein co-treated with Dexamethasone co-treated with 1-Methyl-3-isobutylxanthine co-treated with Indomethacin co-treated with bisphenol A] results in decreased expression of MRPS11 mRNA (PMID 28628672)
- [INS protein co-treated with Dexamethasone co-treated with 1-Methyl-3-isobutylxanthine co-treated with Indomethacin co-treated with bisphenol A] results in decreased expression of MTHFD1L mRNA (PMID 28628672)
- [INS protein co-treated with Dexamethasone co-treated with 1-Methyl-3-isobutylxanthine co-treated with Indomethacin co-treated with bisphenol A] results in decreased expression of MYCBP2 mRNA (PMID 28628672)
- [INS protein co-treated with Dexamethasone co-treated with 1-Methyl-3-isobutylxanthine co-treated with Indomethacin co-treated with bisphenol A] results in decreased expression of MYO1C mRNA (PMID 28628672)
- [INS protein co-treated with Dexamethasone co-treated with 1-Methyl-3-isobutylxanthine co-treated with Indomethacin co-treated with bisphenol A] results in decreased expression of MYO5A mRNA (PMID 28628672)
- [INS protein co-treated with Dexamethasone co-treated with 1-Methyl-3-isobutylxanthine co-treated with Indomethacin co-treated with bisphenol A] results in decreased expression of MYOF mRNA (PMID 28628672)
- [INS protein co-treated with Dexamethasone co-treated with 1-Methyl-3-isobutylxanthine co-treated with Indomethacin co-treated with bisphenol A] results in decreased expression of MYPN mRNA (PMID 28628672)
- [INS protein co-treated with Dexamethasone co-treated with 1-Methyl-3-isobutylxanthine co-treated with Indomethacin co-treated with bisphenol A] results in decreased expression of NAV2 mRNA (PMID 28628672)
- [INS protein co-treated with Dexamethasone co-treated with 1-Methyl-3-isobutylxanthine co-treated with Indomethacin co-treated with bisphenol A] results in decreased expression of NBPF10 mRNA (PMID 28628672)
- [INS protein co-treated with Dexamethasone co-treated with 1-Methyl-3-isobutylxanthine co-treated with Indomethacin co-treated with bisphenol A] results in decreased expression of NBPF11 mRNA (PMID 28628672)
- [INS protein co-treated with Dexamethasone co-treated with 1-Methyl-3-isobutylxanthine co-treated with Indomethacin co-treated with bisphenol A] results in decreased expression of NBPF14 mRNA (PMID 28628672)
- [INS protein co-treated with Dexamethasone co-treated with 1-Methyl-3-isobutylxanthine co-treated with Indomethacin co-treated with bisphenol A] results in decreased expression of NCEH1 mRNA (PMID 28628672)
- [INS protein co-treated with Dexamethasone co-treated with 1-Methyl-3-isobutylxanthine co-treated with Indomethacin co-treated with bisphenol A] results in decreased expression of NCOA6 mRNA (PMID 28628672)
- [INS protein co-treated with Dexamethasone co-treated with 1-Methyl-3-isobutylxanthine co-treated with Indomethacin co-treated with bisphenol A] results in decreased expression of NDRG4 mRNA (PMID 28628672)
- [INS protein co-treated with Dexamethasone co-treated with 1-Methyl-3-isobutylxanthine co-treated with Indomethacin co-treated with bisphenol A] results in decreased expression of NETO2 mRNA (PMID 28628672)
- [INS protein co-treated with Dexamethasone co-treated with 1-Methyl-3-isobutylxanthine co-treated with Indomethacin co-treated with bisphenol A] results in decreased expression of NFAT5 mRNA (PMID 28628672)
- [INS protein co-treated with Dexamethasone co-treated with 1-Methyl-3-isobutylxanthine co-treated with Indomethacin co-treated with bisphenol A] results in decreased expression of NICOL1 mRNA (PMID 28628672)
- [INS protein co-treated with Dexamethasone co-treated with 1-Methyl-3-isobutylxanthine co-treated with Indomethacin co-treated with bisphenol A] results in decreased expression of NKTR mRNA (PMID 28628672)
- [INS protein co-treated with Dexamethasone co-treated with 1-Methyl-3-isobutylxanthine co-treated with Indomethacin co-treated with bisphenol A] results in decreased expression of NMRAL2P mRNA (PMID 28628672)
- [INS protein co-treated with Dexamethasone co-treated with 1-Methyl-3-isobutylxanthine co-treated with Indomethacin co-treated with bisphenol A] results in decreased expression of NOL8 mRNA (PMID 28628672)
- [INS protein co-treated with Dexamethasone co-treated with 1-Methyl-3-isobutylxanthine co-treated with Indomethacin co-treated with bisphenol A] results in decreased expression of NOTCH2NLA mRNA (PMID 28628672)
- [INS protein co-treated with Dexamethasone co-treated with 1-Methyl-3-isobutylxanthine co-treated with Indomethacin co-treated with bisphenol A] results in decreased expression of NOXA1 mRNA (PMID 28628672)
- [INS protein co-treated with Dexamethasone co-treated with 1-Methyl-3-isobutylxanthine co-treated with Indomethacin co-treated with bisphenol A] results in decreased expression of NPIPA1 mRNA (PMID 28628672)
- [INS protein co-treated with Dexamethasone co-treated with 1-Methyl-3-isobutylxanthine co-treated with Indomethacin co-treated with bisphenol A] results in decreased expression of NPIPB1P mRNA (PMID 28628672)
- [INS protein co-treated with Dexamethasone co-treated with 1-Methyl-3-isobutylxanthine co-treated with Indomethacin co-treated with bisphenol A] results in decreased expression of NPIPB5 mRNA (PMID 28628672)
- [INS protein co-treated with Dexamethasone co-treated with 1-Methyl-3-isobutylxanthine co-treated with Indomethacin co-treated with bisphenol A] results in decreased expression of NPM1P8 mRNA (PMID 28628672)
- [INS protein co-treated with Dexamethasone co-treated with 1-Methyl-3-isobutylxanthine co-treated with Indomethacin co-treated with bisphenol A] results in decreased expression of NSUN5 mRNA (PMID 28628672)
- [INS protein co-treated with Dexamethasone co-treated with 1-Methyl-3-isobutylxanthine co-treated with Indomethacin co-treated with bisphenol A] results in decreased expression of NSUN5P1 mRNA (PMID 28628672)
- [INS protein co-treated with Dexamethasone co-treated with 1-Methyl-3-isobutylxanthine co-treated with Indomethacin co-treated with bisphenol A] results in decreased expression of NUDT14 mRNA (PMID 28628672)
- [INS protein co-treated with Dexamethasone co-treated with 1-Methyl-3-isobutylxanthine co-treated with Indomethacin co-treated with bisphenol A] results in decreased expression of OCIAD2 mRNA (PMID 28628672)
- [INS protein co-treated with Dexamethasone co-treated with 1-Methyl-3-isobutylxanthine co-treated with Indomethacin co-treated with bisphenol A] results in decreased expression of OIP5 mRNA (PMID 28628672)
- [INS protein co-treated with Dexamethasone co-treated with 1-Methyl-3-isobutylxanthine co-treated with Indomethacin co-treated with bisphenol A] results in decreased expression of OLFML2A mRNA (PMID 28628672)
- [INS protein co-treated with Dexamethasone co-treated with 1-Methyl-3-isobutylxanthine co-treated with Indomethacin co-treated with bisphenol A] results in decreased expression of OR8B8 mRNA (PMID 28628672)
- [INS protein co-treated with Dexamethasone co-treated with 1-Methyl-3-isobutylxanthine co-treated with Indomethacin co-treated with bisphenol A] results in decreased expression of ORC2 mRNA (PMID 28628672)
- [INS protein co-treated with Dexamethasone co-treated with 1-Methyl-3-isobutylxanthine co-treated with Indomethacin co-treated with bisphenol A] results in decreased expression of ORC6 mRNA (PMID 28628672)
- [INS protein co-treated with Dexamethasone co-treated with 1-Methyl-3-isobutylxanthine co-treated with Indomethacin co-treated with bisphenol A] results in decreased expression of ORM1 mRNA (PMID 28628672)
- [INS protein co-treated with Dexamethasone co-treated with 1-Methyl-3-isobutylxanthine co-treated with Indomethacin co-treated with bisphenol A] results in decreased expression of OSBPL3 mRNA (PMID 28628672)
